ydcR
Escherichia coli K-12 MG1655, RegulonDB 14.5

Location: 1510003-1511409, forward strand
Promoter sequences: the transcription start is the capital letter

Genes in order:
1. ydcR (b1439): fused putative DNA-binding transcriptional regulator/putative aminotransferase YdcR

Transcription units:
- ydcR, from promoter ydcRp, start -25 from ydcR, sequence ggtttaattacagttaacgaaaagttgtcatttttaacaactgatatagactgccgaatcAtctgcacataattacgattc. Weak evidence.
